Monoclonal antibodies in the treatment of pancreatic cancer
Monoclonal antibodies in the treatment of pancreatic cancer. Zhi-Qiang Huang, et al. Immunotherapy. ;1(2):223-239. PMC2747759, F1

Death receptor 5 is a member of the TNF-receptor superfamily. When the TRAIL (or TRA-8) binds to receptor, the receptor forms a homotrimer, which subsequently induces the death-inducing signaling complex formation. DISC includes FADD, caspase 8 and cIAP or FLIP. Apoptosis is induced by the activation of caspase 8/caspase 3 as well as activation of the intrinsic mitochondrial pathway.FADD: Fas-associated death domain protein; TRAIL: TNF-related apoptosis-inducing ligand.

Candidate Homo sapiens genes, from OCR of the figure and alias matching: FADD, BID, BAX
